Organism: Influenza A virus (A/Beijing/39/1975(H3N2))
EC: 3.2.1.18
Specific function: Catalyzes the removal of terminal sialic acid residues from viral and cellular glycoconjugates. Cleaves off the terminal sialic acids on the glycosylated HA during virus budding to facilitate virus release. Additionally helps virus spread through the circulation by further removing sialic acids from the cell surface. These cleavages prevent self-aggregation and ensure the efficient spread of the progeny virus from cell to cell. Otherwise, infection would be limited to one round of replication. Described as a receptor-destroying enzyme because it cleaves a terminal sialic acid from the cellular receptors. May facilitate viral invasion of the upper airways by cleaving the sialic acid moieties on the mucin of the airway epithelial cells. Likely to plays a role in the budding process through its association with lipid rafts during intracellular transport. May additionally display a raft-association independent effect on budding. Plays a role in the determination of host range restriction on replication and virulence. Sialidase activity in late endosome/lysosome traffic seems to enhance virus replication.
Domains: Neur (PF00064)

Gene Ontology
Biological process: carbohydrate metabolic process; viral budding from plasma membrane
Cellular component: integral to membrane; host cell plasma membrane; virion membrane
Molecular function: metal ion binding; exo-alpha-(2->3)-sialidase activity; exo-alpha-(2->6)-sialidase activity; exo-alpha-(2->8)-sialidase activity

References
PMID 16192481, PMID 15567494, PMID 15744059

Protein: Neuraminidase (gene NA, UniProt Q30NP8, HMDBP14380)